# 2-hydroxyacylsphingosine 1-beta-galactosyltransferase (gene UGT8, UniProt Q16880, HMDBP01101, locus 4q26); also called Ceramide UDP-galactosyltransferase, Cerebroside synthase, UDP-galactose-ceramide galactosyltransferase

Organism: Homo sapiens
Type: enzyme
EC: 2.4.1.47
Location: Membrane; Single-pass membrane protein (Potential)
General function: Involved in transferase activity, transferring hexosyl groups
Specific function: Catalyzes the transfer of galactose to ceramide, a key enzymatic step in the biosynthesis of galactocerebrosides, which are abundant sphingolipids of the myelin membrane of the central nervous system and peripheral nervous system.
Domains: UDPGT (PF00201)

## Reactions
Uridine diphosphategalactose + 2-(2-hydroxyacyl)sphingosine = Uridine 5'-diphosphate + 1-(beta-D-galactosyl)-2-(2-hydroxyacyl)sphingosine (experimental data)
Uridine diphosphategalactose + N-Acylsphingosine = Uridine 5'-diphosphate + Galactosylceramide (experimental data; R01500)

## Associated metabolites
Cer(d18:1/23:0); Cer(d18:1/12:0); Cer(d18:1/18:1(9Z)); Cer(d18:1/16:0); Cer(d18:1/18:0); Cer(d18:1/20:0); Cer(d18:1/22:0); Cer(d18:1/24:1(15Z)); Cer(d18:1/26:0); Cer(d18:1/24:0); Cer(d18:1/25:0); Dihydroceramide; Cer(t18:0/16:0); Cer(d18:0/12:0); Cer(d18:0/14:0); Cer(d18:0/16:0); Cer(d18:0/18:0); Cer(d18:0/18:1(11Z)); Cer(d18:0/18:1(9Z)); Cer(d18:0/20:0); Cer(d18:0/22:0); Cer(d18:0/22:1(13Z)); Cer(d18:0/23:0); Cer(d18:0/24:0); Cer(d18:0/24:1(15Z)); Cer(d18:0/25:0); Cer(d18:0/26:0); Cer(d18:0/26:1(17Z)); Cer(d18:1/14:0); Cer(d18:1/18:1(11Z)); Cer(d18:1/22:1(13Z)); Uridine 5'-diphosphate; Uridine diphosphategalactose; Galactosylceramide (d18:1/16:0); Galactosylceramide (d18:1/18:0); Galactosylceramide (d18:1/20:0); Galactosylceramide (d18:1/22:0); Galactosylceramide (d18:1/24:1(15Z)); Galactosylceramide (d18:1/26:1(17Z)); Galactosylceramide (d18:1/18:1(9Z)); galactocerebrosides

## Pathways
Fabry disease (SMP00525); galactosylceramide biosynthesis; Gaucher Disease (SMP00349); Globoid Cell Leukodystrophy (SMP00348); Krabbe disease (SMP00526); Metachromatic Leukodystrophy (MLD) (SMP00347); sphingolipid metabolism; Starch and sucrose metabolism (map00500)

## Gene Ontology
Biological process: protein localization to paranode region of axon; central nervous system development; peripheral nervous system development; neuron projection morphogenesis; axon cargo transport; cytoskeleton organization; galactosylceramide biosynthetic process; paranodal junction assembly
Cellular component: integral to membrane
Function: transferase activity, transferring hexosyl groups; transferase activity, transferring glycosyl groups; catalytic activity; transferase activity
Molecular function: UDP-galactose:glucosylceramide beta-1,4-galactosyltransferase activity; 2-hydroxyacylsphingosine 1-beta-galactosyltransferase activity
Process: metabolic process

## References
PMID 14702039, PMID 15815621, PMID 15489334, PMID 8661025, PMID 9125199